Protein complexes predicted from mass spectrometry experiments, hu.MAP 3.0, confidence level 2 of 6 (1 is the highest)
Organism: Homo sapiens

Complex 05908.1: AOC3, MANEA, MANEAL
Complex 05909.1: CA1, KCNG4
Complex 05910.1: BAG3, CRYAA, SACK1D
Complex 05911.1: SEMA3A, SDF2L1
Complex 05912.1: SYCE3, CAMSAP2, KIZ, MAP3K15, KIFC3
Complex 05913.1: NID1, LOX, TAFAZZIN, FREM2, MOXD1, TXNDC16
Complex 05914.1: DUSP6, ERI1, NEIL1
Complex 05915.1: STX12, OPTN
Complex 05916.1: NUP35, NDC1, SENP2
Complex 05917.1: TCL1A, UFSP2, DNMT3B, PCDHA4, PCDHA1, DNMT3A
Complex 05918.1: F5, MMRN1
Complex 05919.1: SLC11A2, PLD6, SPPL2B, COX14, ERGIC2, SLC52A2
Complex 05920.1: BHLHE40, HIVEP2, PDCD4, EGFLAM, TRPV6, BTRC
Complex 05921.1: POR, ARF5, RDH10, RAB18, SRPRB
Complex 05922.1: C5, MAB21L4, ANKRD22, PHF11
Complex 05923.1: A6NIL8, CDC37, RPS6KB2
Complex 05924.1: PLOD3, COL4A2, COL9A3, COL9A2, ODF2, COL13A1, COLGALT2, DOK1
Complex 05925.1: LZTR1, NUAK2
Complex 05926.1: LRP8, FJX1, FAM20C, TMTC2, TMEM106A, RFNG
Complex 05927.1: NOL9, SENP3, LAS1L
Complex 05928.1: CCDC15, TRIM44, DACH2, METTL8, DACH1, TRIM17
Complex 05929.1: CAVIN3, TMEM147, MRFAP1
Complex 05930.1: LACTB, DGLUCY, GLRX5, NIPSNAP3B, NIPSNAP3A
Complex 05931.1: HNRNPR, HNRNPUL2, RALY
Complex 05932.1: ACSM3, PARG, SPSB4, SH2B1, SACS, CDC14A
Complex 05934.1: HLX, CEP120
Complex 05935.1: ZC3H3, SETD6, RPL36AL
Complex 05936.1: MSL1, MSL3, KAT8, MSL2
Complex 05937.1: PCBP1, PCBP2, SETMAR
Complex 05938.1: TEX2, ATP2A3, OSTC
Complex 05939.1: GRAMD1B, TMEM131
Complex 05940.1: MTRF1, RHOB, RIPOR1
Complex 05941.1: LINGO2, LINGO1
Complex 05942.1: ALDH2, ALDH1B1
Complex 05943.1: RBP4, SERPINA6, SERPINF2, SAA2, SAA4, UBE2U
Complex 05944.1: TOMM40, GP5, CLN3
Complex 05945.1: ADD1, ANKRD29, ADD3
Complex 05946.1: TPR, CTC1, TEN1
Complex 05947.1: MCIDAS, E2F3, RBL1, E2F1, RBL2, TFDP2, E2F2, E2F5
Complex 05948.1: NUP214, NUP62, NUP98, NUP88, NXF1
